Caption: Working model for the role of miR-16-5p in the regulation of the ATF6-mediated UPR signaling in human cardiomyocytes. miR-16-5p inhibits the ER stress-induced cytoprotective response mediated by ATF6, which results in mitochondrial dysfunction and an increase in ROS production, promoting cardiomyocytes′ inflammation and apoptosis. miR-16-5p suppression activates the ATF6-mediated cytoprotective response, maintaining cell homeostasis. Arrow symbols indicate the activation pathway or signaling pathway. T symbols indicate nonactivation pathway or signaling pathway.
Paper: miR-16-5p Suppression Protects Human Cardiomyocytes against Endoplasmic Reticulum and Oxidative Stress-Induced Injury. Rocío Toro, et al. Int J Mol Sci. 2022 Feb;23(3):1036. PMC8834785, F6
Pathway figure: miR-16-5p Suppression Protects Human Cardiomyocytes against Endoplasmic Reticulum and Oxidative Stress-Induced Injury
